Caption: Details of the two-step pathway required for pABA synthesis. In all prokaryotes, the ADC formation requires a bifunctional GAT–ADCS protein, whereas in most prokaryotes, it requires two independent proteins PabA(GAT activity) and PabB (ADCS activity) (modified from []). ADC amino-deoxychorismate, ADCL amino-deoxychorismate Lyase, ADCS amino-deoxychorismate synthase, GAT glutamine amido-transferase, pABA para-aminobenzoic acid.
Paper: Review on Abyssomicins: Inhibitors of the Chorismate Pathway and Folate Biosynthesis. Carmen Sadaka, et al. Molecules. 2018 Jun;23(6):1371. PMC6100094, F5
Pathway figure: Details of the two-step pathway required for pABA synthesis
